FOXO6: pathway-derived functional interactions
Reactome functional interaction network. Organism: Homo sapiens.

- FOXO6 is acted on by [activation] SIRT3.
- FOXO6 is inhibited by (-) [inhibition] INS.